MNXR148000: nocardicin-A epimerase

Reaction: H(+) (MNXM1) + isonocardicin A (MNXM732873) = Nocardicin B (MNXM736792)
Mass and charge balanced.
EC numbers: 5.1.1.14 (nocardicin-A epimerase)

The same reaction in each source database:
- MetaCyc NOCARDICIN-A-EPIMERASE-RXN: isonocardicin A <=> nocardicin A
